Ligand: 20-Hydroxy-leukotriene B4
Organism: Homo sapiens

Receptors in cell-cell communication lists:
LTB4R (Leukotriene B4 receptor 1): listed by MEBOCOST, MetaLinksDB; metabolite receptor; metabolite activation; metabolite binding; score 837
LTB4R2 (Leukotriene B4 receptor 2): listed by MetaLinksDB; metabolite binding; score 586